(2E)-Octadecenoyl-[acp]
KEGG compound C16221
Also called: trans-Octadec-2-enoyl-[acp]

Properties
  Formula: C18H33OSR

Reactions
  (3R)-3-Hydroxyoctadecanoyl-[acyl-carrier protein] <=> (2E)-Octadecenoyl-[acp] + H2O (R07764, EC 2.3.1.-, 4.2.1.-)
  (2E)-Octadecenoyl-[acp] + NADH + H+ <=> Octadecanoyl-[acyl-carrier protein] + NAD+ (R07765, EC 1.3.1.9, 1.3.1.-)

Pathways
  Fatty acid biosynthesis (map00061)
  Metabolic pathways (map01100)
  Fatty acid metabolism (map01212)

Cross-references
  PubChem: 47205529
